Simplified scheme of thiopurine metabolism
Efficacy of thioguanine treatment in inflammatory bowel disease: A systematic review. Berrie Meijer, et al. World J Gastroenterol. 2016 Oct 28;22(40):9012-9021. PMC5083806, F1

Simplified scheme of thiopurine metabolism. Azathioprine is non-enzymatically converted to 6-mercaptopurine by separating the imidazole-group. 6-Mercaptopurine is converted into 6-methylmercaptopurine (6-MMP) by thiopurine S-methyl transferase (TPMT) and into 6-thioguaninenucleotides (6-TGN) by an extensive enzymatic pathway using hypoxanthine-guanine phosphoribosyl transferase (HGPRT), inosine monophosphate dehydrogenase (IMPDH) and guanosine monophosphate synthetase (GMPS). 6-Thioguanine is converted directly into 6-TGN using HGPRT without producing the potentially toxic metabolite 6-MMP. Squared abbreviations display enzymatic conversions[].

Automatic matches of the figure's words to Mus musculus gene names (unchecked): Tpmt, Gmps, Hc
